Candidate Homo sapiens genes, from OCR of the figure and alias matching: TYK2, JAK1, STAT1, LZTR1, STAT2
Candidate Mus musculus genes, from OCR of the figure and alias matching: Tyk2, Jak1, Stat1, Stat2

Caption: Paramyxovirus inhibition of IFN signaling pathways. IFN binding to the extracellular domain of the plasma-membrane-localized IFN receptor complex results in phosphorylation of intracellular STAT1 and STAT2 by the Tyk2/Jak1 kinase and hetero-dimerization. Following association with IRF-9, the complex is translocated to the nucleus to activate transcription of ISGs containing an interferon-stimulated response element (ISRE). Steps and targets in the signaling pathway that are blocked by select paramyxovirus proteins are indicated by dual red lightning bolts.
Paper: Paramyxovirus Activation and Inhibition of Innate Immune Responses. Griffith D. Parks, et al. J Mol Biol. ;425(24):4872-4892. PMC3940258, F5
Pathway figure: Paramyxovirus inhibition of IFN signaling pathways
